# protein FAM32A
KEGG ortholog K13120
Symbol: FAM32A

## Functional classification
- KEGG Orthology (KO) > Brite Hierarchies > Protein families: genetic information processing > Spliceosome
- Spliceosome > Complex C > Other components > Complex C specific factors

## Genes in model organisms
- Homo sapiens (human): FAM32A
- Mus musculus (house mouse): Fam32a
- Drosophila melanogaster (fruit fly): CG15432
- Caenorhabditis elegans (nematode): K01G5.8
- Arabidopsis thaliana (thale cress): AT1G16810
- Rattus norvegicus (rat): Fam32al1, Fam32a
- Danio rerio (zebrafish): fam32a
- Schizosaccharomyces pombe (fission yeast): SPOM_SPAC31G5.21
- Oryza sativa japonica (Japanese rice): 4330597

## References
- Chen X et al. Anti-proliferative and pro-apoptotic actions of a novel human and mouse ovarian tumor-associated gene OTAG-12: downregulation, alternative splicing and drug sensitization. Oncogene 30:2874-87 (2011) doi:10.1038/onc.2011.11
